RHEA:87315: 6-(adenylyl)-5'-guanylate + L-cysteine = 6-(L-cystein-S-yl)-6-deoxy-5'-guanylate + AMP + H(+)

Left side:
- 6-(adenylyl)-5'-guanylate [6-(adenylyl)-5'-guanylate(3-)]: CHEBI:747621; formula C20H23N10O14P2, charge -3
- L-cysteine [L-cysteine zwitterion]: CHEBI:35235; formula C3H7NO2S, charge 0; SMILES [NH3+][C@@H](CS)C(=O)[O-]
Right side:
- 6-(L-cystein-S-yl)-6-deoxy-5'-guanylate [6-(L-cystein-S-yl)-6-deoxy-5'-guanylate(2-)]: CHEBI:747622; formula C13H17N6O9PS, charge -2
- AMP [adenosine 5'-monophosphate(2−)]: CHEBI:456215; formula C10H12N5O7P, charge -2; SMILES Nc1ncnc2c1ncn2[C@@H]1O[C@H](COP(=O)([O-])[O-])[C@@H](O)[C@H]1O
- H(+) [hydron]: CHEBI:15378; formula H, charge 1; SMILES [H+]
Status: approved, chemically balanced.
Cross-references: MetaCyc RXN-25883
Comment: RHEA:87315 part of RHEA:87323

Literature: PMID:29947149, PMID:24038828, PMID:38747847
